Pathway figure: MicroRNAs in apoptosis, autophagy and necroptosis
Paper: MicroRNAs in apoptosis, autophagy and necroptosis. Zhenyi Su, et al. Oncotarget. 2015 Apr 20;6(11):8474-8490. PMC4496162, F3
Candidate Homo sapiens genes, from OCR of the figure and alias matching: PTEN, MIR1256, PDK1, MIR195, BAD, TSC1, TSC2, BNIP3, RHEB, MLST8, MTOR, CAT, MIR630, ELF2, EIF2A, ATG12

Caption: Growth signals, energy status (the abundance of glucose and amino acids), genotoxic stress, hypoxic stress, ER stress, and ROS elicit a series of signaling pathways that initiate or repress autophagy cascades. AMPK-mTORC1 lies at the heart of regulation of autophagy by integrating numerous stimuli and pathways into a signal for the starting point of autophagy, the ULK complex. In addition, ER stress and ROS regulate autophagy independently of the AMPK-mTORC1 pathway. The major miRNAs involved in autophagy regulation are shown in the diagram in dark blue. PDK1, 3-phosphoinositide-dependent protein kinase-1; TSC, tuberous sclerosis complex; Rheb, Ras homolog enriched in brain (a GTPase); REDD1, regulated in development and DNA damage responses 1; BNIP3, Bcl-2/adenovirus E1B 19-kDa-interacting protein 3; mLST8, mammalian lethal with Sec13 protein 8, also referred to as GβL; mTOR, mammalian target of rapamycin; Raptor, regulatory-associated protein of mTOR; MEK, mitogen-activated protein kinase kinase; Rag, a GTPase family member; AMPK, AMP-activated protein kinase; TAK1, TGF-β-activated kinase 1; LKB1, liver kinase B1; DRAM, damage-regulated autophagy modulator; DAPK, death-associated protein kinase; CAMKKβ, calcium/calmodulin kinase kinase β; eIF2α, eukaryotic initiation factor 2α. See the text for details.
